TMEM203 (Homo sapiens): relations recorded in Comparative Toxicogenomics Database

TMEM203 is affected by 17beta-estradiol [PMID 22574217]; Lactic Acid [PMID 30851411]; Silver [PMID 26014281]; aflatoxin B1 [PMID 27153756]; atrazine [PMID 22378314]; cadmium atom [PMID 35301059]; copper(II) sulfate [PMID 19549813]; cyclosporin A [PMID 25562108]; disodium selenite [PMID 18175754]; doxorubicin [PMID 29803840]; methyl methanesulfonate [PMID 23649840]; paracetamol [PMID 22230336]; sunitinib [PMID 31533062]; urethane [PMID 28818685]; valproic acid [PMID 29154799].